Reaction: Enzyme-ATP-Glutathione complex = Enzyme-Glutathione complex + ATP
Not balanced or not checked.

The same reaction in each source database:
- SABIO-RK: ATP + Enzyme-Glutathione complex = Enzyme-ATP-Glutathione complex

Names: trypanothione synthase
EC numbers: 6.3.1.9 (trypanothione synthase)
Source identifiers: SABIO-RK 14063
MetaNetX MNXR132591
